Regulon: EbgR regulon
Species: Escherichia coli str. K-12 substr. MG1655
Database: RegPrecise 3
Biological process: Galactosides utilization
Effector: Beta-galactosides
Regulator family: LacI
Regulator locus tag: b3075
Regulog: EbgR - Enterobacteriales
Regulator type: Transcription factor
Regulation mode: repressor
Size: 6 genes in 2 operons
Method: comparative genomics reconstruction; positions are relative to the first gene's start codon

Regulated operons:
Operon ebgA-ebgC-ygjI-ygjJ-ygjK
  Site: CTACTTTTTAGTAAAAATTTT at -94 (score 6.2)
  ebgA (b3076): Evolved beta-D-galactosidase, alpha subunit
  ebgC (b3077): Evolved beta-D-galactosidase, beta subunit
  ygjI (b3078): predicted beta-galactoside transporter, AAP family
  ygjJ (b3079): hypothetical protein
  ygjK (b3080): predicted glycosyl hydrolase
Operon ebgR
  Site: TAAAATTTTACTAAACTATAG at -201 (score 5.7)
  ebgR (b3075): Evolved beta-D-galactosidase transcriptional repressor, LacI family
